enabled by slc39a5 Drer
Organism: Danio rerio
Type: Gene Ontology causal activity model
Gene products: slc39a5

Activities:
1. activity of slc39a5 [PMID 33081634]
   is causally upstream of or within intracellular zinc ion homeostasis [PMID 33081634]

2. activity of slc39a5 [PMID 33081634]
   is causally upstream of or within angiogenesis [PMID 33081634]
Other statements:
- angiogenesis
- intracellular zinc ion homeostasis
- molecular_function
- slc39a5